Pyridoxal 5'-phosphate biosynthesis in Deinococcus radiodurans (strain ATCC 13939 / DSM 20539 / JCM 16871 / CCUG 27074 / LMG 4051 / NBRC 15346 / NCIMB 9279 / VKM B-1422 / R1)

Class: Cofactor biosynthesis

Member: Pyridoxal 5'-phosphate synthase subunit PdxS, gene pdxS (DR_1367), UniProt Q9RUL7, EC 4.3.3.6
  aldehydo-D-ribose 5-phosphate + D-glyceraldehyde 3-phosphate + L-glutamine = pyridoxal 5'-phosphate + L-glutamate + phosphate + 3 H2O + H(+) [RHEA:31507]
  Evidence for the pathway: by sequence model
Member: Pyridoxal 5'-phosphate synthase subunit PdxT, gene pdxT (DR_1366), UniProt Q9RUL8, EC 4.3.3.6, 3.5.1.2
  aldehydo-D-ribose 5-phosphate + D-glyceraldehyde 3-phosphate + L-glutamine = pyridoxal 5'-phosphate + L-glutamate + phosphate + 3 H2O + H(+) [RHEA:31507]
  L-glutamine + H2O = L-glutamate + NH4(+) [RHEA:15889]
  Evidence for the pathway: by sequence model
